7-cyano-7-deazaguanine biosynthesis in Clostridium botulinum (strain Loch Maree / Type A3)

Class: Purine metabolism

Member: 7-cyano-7-deazaguanine synthase, gene queC (CLK_1036), UniProt B1L1S2, EC 6.3.4.20
  7-carboxy-7-carbaguanine + NH4(+) + 2 ATP => 7-cyano-7-carbaguanine + 2 AMP + 2 diphosphate + 2 H(+) [RHEA:27982]
  7-carboxy-7-carbaguanine + ATP + H(+) => 7-carboxyadenylyl-7-carbaguanine + diphosphate [RHEA:85175]
  7-carboxyadenylyl-7-carbaguanine + NH4(+) => 7-amido-7-carbaguanine + AMP + 2 H(+) [RHEA:85179]
  7-amido-7-carbaguanine + ATP => 7-iminomethyladenylyl-7-carbaguanine + diphosphate [RHEA:85183]
  7-iminomethyladenylyl-7-carbaguanine => 7-cyano-7-carbaguanine + AMP + H(+) [RHEA:85187]
  Cofactors: Zn(2+)
  Function: Catalyzes the ATP-dependent conversion of 7-carboxy-7-deazaguanine (CDG) to 7-cyano-7-deazaguanine (preQ(0)).
  Evidence for the pathway: by sequence model
